RHEA:22352: lysine decarboxylase

Enzyme classification: EC 4.1.1.18, lysine decarboxylase
Equation: L-lysine + H(+) = cadaverine + CO2
Left side:
- L-lysine [L-lysinium(1+)]: CHEBI:32551; formula C6H15N2O2, charge 1; SMILES [NH3+]CCCC[C@H]([NH3+])C(=O)[O-]
- H(+) [hydron]: CHEBI:15378; formula H, charge 1; SMILES [H+]
Right side:
- cadaverine [cadaverine(2+)]: CHEBI:58384; formula C5H16N2, charge 2; SMILES [NH3+]CCCCC[NH3+]
- CO2 [carbon dioxide]: CHEBI:16526; formula CO2, charge 0; SMILES O=C=O
Reaction SMILES (left to right): [NH3+]CCCC[C@H]([NH3+])C(=O)[O-].[H+]>>[NH3+]CCCCC[NH3+].O=C=O
Status: approved, chemically balanced.
Gene Ontology function: GO:0008923 lysine decarboxylase activity
Cross-references: EcoCyc LYSDECARBOX-RXN; MetaCyc LYSDECARBOX-RXN; KEGG R00462

Enzymes curated in Swiss-Prot (11 proteins, 9 organisms):
- Escherichia coli (strain K12): cadA, Inducible lysine decarboxylase (P0A9H3; experimental; PMID:4590109); ldcC, Constitutive lysine decarboxylase (P52095; experimental; PMID:9339543)
- Nicotiana glutinosa (Tobacco): ODC, Ornithine decarboxylase, chloroplastic (Q9FPK5; experimental; PMID:11736657)
- Phlegmariurus tetrastichus (Tropical firmoss) (Lycopodium tetrastichum): LDC2, Lysine decarboxylase 2 (A0A8F1NN86; physiological direction left-to-right; experimental; PMID:34112718); LDC1, Lysine decarboxylase 1 (A0A8F1SZZ8; physiological direction left-to-right; experimental; PMID:34112718, PMID:37938780)
- Pseudomonas aeruginosa (strain ATCC 15692 / DSM 22644 / CIP 104116 / JCM 14847 / LMG 12228 / 1C / PRS 101 / PAO1): ldcA, Lysine decarboxylase LdcA (Q9I2S7; experimental; PMID:20833801)
- Escherichia coli O157:H7: cadA, Inducible lysine decarboxylase (P0A9H4)
- Hafnia alvei: Lysine decarboxylase (P05033)
- Salmonella typhi: cadA, Inducible lysine decarboxylase (P0A1Z1)
- Salmonella typhimurium (strain LT2 / SGSC1412 / ATCC 700720): cadA, Inducible lysine decarboxylase (P0A1Z0)
- Selenomonas ruminantium: ldc, Lysine/ornithine decarboxylase (O50657)

Literature: PMID:20833801, PMID:9339543, PMID:4590109, PMID:5762458
